# Myeloproliferative disease
Organism: Homo sapiens
Source: DisGeNet, disease

Members (7):
ATG2B, BCR, FGFR1, FGFR1OP2, GSKIP, JAK2, ZMYM2